Succinyl-CoA degradation in Rattus norvegicus (Rat)

Class: Ketone metabolism

Sub-pathway: acetoacetyl-CoA from succinyl-CoA
Step 1 of 1: Succinyl-CoA:3-ketoacid coenzyme A transferase 1, mitochondrial, gene Oxct1, UniProt B2GV06, EC 2.8.3.5
  a 3-oxo acid + succinyl-CoA => a 3-oxoacyl-CoA + succinate [RHEA:24564]
  acetoacetate + succinyl-CoA => acetoacetyl-CoA + succinate [RHEA:25480]
  Location: Mitochondrion
  Function: Key enzyme for ketone body catabolism. Catalyzes the first, rate-limiting step of ketone body utilization in extrahepatic tissues, by transferring coenzyme A (CoA) from a donor thiolester species (succinyl-CoA) to an acceptor carboxylate (acetoacetate), and produces acetoacetyl-CoA. Acetoacetyl-CoA is further metabolized by acetoacetyl-CoA thiolase into two acetyl-CoA molecules which enter the citric acid cycle for energy production (By similarity). Forms a dimeric enzyme where both of the subunits are able to form enzyme-CoA thiolester intermediates, but only one subunit is competent to transfer the CoA moiety to the acceptor carboxylate (3-oxo acid) and produce a new acyl-CoA. Formation of the enzyme-CoA intermediate proceeds via an unstable anhydride species formed between the carboxylate groups of the enzyme and substrate (By similarity).
  Evidence for the pathway: by similarity
Step 1 of 1: Succinyl-CoA:3-ketoacid coenzyme A transferase 2A, mitochondrial, gene Oxct2a, UniProt Q5XIJ9, EC 2.8.3.5
  a 3-oxo acid + succinyl-CoA = a 3-oxoacyl-CoA + succinate [RHEA:24564]
  Location: Mitochondrion
